CellML model, repository biosimulations/biosimulations-physiome: nash_1998

This is a CellML version of the steady-state length-tension-calcium relationship described by Martyn Nash in his thesis.
We'll use this component as the "interface" to the model, all other components are hidden via encapsulation in this component. With this model, we expect the extension ratio to be controlled externally for non-isometric simulations.
A dummy equation that we simply use to make grabbing the value in CMISS much easier.
We need a dummy ODE to establish time as the bound variable to get things to work properly with CMISS.
The component which defines the kinetics of the active tension development.
The kinetics of the active tension development using the steady-state description from the Nash model.

Component interface
  values: lambda = 1, Ca_max = 1 mM, beta = 1.45, c50 = 0.5 mM, h = 3, T_ref = 100 kPa, Ca_actn = 0 mM
  d(Ca_actn)/dtime = time * Ca_max
Component active_contraction
  T = Ca_max * Ca_actn^h / (Ca_actn^h + c50^h) * T_ref * (1 + beta * (lambda - 1))